Organism: Xanthobacter versatilis

Sub-pathway: chorismate from D-erythrose 4-phosphate and phosphoenolpyruvate
Step 7 of 7: Chorismate synthase, gene aroC (Xaut_4138), UniProt A7IMW7, EC 4.2.3.5
  5-O-(1-carboxyvinyl)-3-phosphoshikimate = chorismate + phosphate [RHEA:21020]
  Cofactors: FMNH2
  Function: Catalyzes the anti-1,4-elimination of the C-3 phosphate and the C-6 proR hydrogen from 5-enolpyruvylshikimate-3-phosphate (EPSP) to yield chorismate, which is the branch point compound that serves as the starting substrate for the three terminal pathways of aromatic amino acid biosynthesis. This reaction introduces a second double bond into the aromatic ring system.
  Evidence for the pathway: by sequence model

Pathway: chorismate biosynthesis (metabolic intermediate biosynthesis) in Xanthobacter versatilis.
